Methane degradation in Candida boidinii (Yeast)

Class: Energy metabolism

Member: Alcohol oxidase, gene AOD1, UniProt Q00922, EC 1.1.3.13
  a primary alcohol + O2 = an aldehyde + H2O2 [RHEA:19829]
  Cofactors: FAD
  Location: Peroxisome matrix
